A drug group

Class
Antineoplastic
DG02018  Antimetabolite
DG01958  Nucleic acid derivative, antineoplastic
DG01439  Arabinofuranosyl type antineoplastic

This drug group is Cytarabine.
KEGG drug group DG00686

Members
D00168  Cytarabine (JP18/USP/INN)  <JP/US>
D03046  Cytarabine ocfosfate hydrate (JAN)  <JP>
D03637  Cytarabine hydrochloride (USAN)

Comment
ATC code: L01BC01
